PathWhiz transport with no transporter recorded (Rattus norvegicus)

PE(18:2(9Z,12Z)/20:1(11Z)): Endoplasmic Reticulum Membrane => Mitochondrial membrane
PC(18:2(9Z,12Z)/20:1(11Z)): Endoplasmic Reticulum Membrane <=> Mitochondrial membrane
PE(18:2(9Z,12Z)/20:2(11Z,14Z)): Mitochondrial Inner Membrane => Mitochondrial membrane
PE(18:2(9Z,12Z)/20:2(11Z,14Z)): Endoplasmic Reticulum Membrane => Mitochondrial membrane
PC(18:2(9Z,12Z)/20:2(11Z,14Z)): Endoplasmic Reticulum Membrane <=> Mitochondrial membrane
PE(18:2(9Z,12Z)/20:3(5Z,8Z,11Z)): Mitochondrial Inner Membrane => Mitochondrial membrane
PE(18:2(9Z,12Z)/20:3(5Z,8Z,11Z)): Endoplasmic Reticulum Membrane => Mitochondrial membrane
PC(18:2(9Z,12Z)/20:3(5Z,8Z,11Z)): Endoplasmic Reticulum Membrane <=> Mitochondrial membrane
PE(18:2(9Z,12Z)/20:3(8Z,11Z,14Z)): Mitochondrial Inner Membrane => Mitochondrial membrane
PE(18:2(9Z,12Z)/20:3(8Z,11Z,14Z)): Endoplasmic Reticulum Membrane => Mitochondrial membrane
PC(18:2(9Z,12Z)/20:3(8Z,11Z,14Z)): Endoplasmic Reticulum Membrane <=> Mitochondrial membrane
PE(18:2(9Z,12Z)/20:4(5Z,8Z,11Z,14Z)): Mitochondrial Inner Membrane => Mitochondrial membrane
PE(18:2(9Z,12Z)/20:4(5Z,8Z,11Z,14Z)): Endoplasmic Reticulum Membrane => Mitochondrial membrane
PC(18:2(9Z,12Z)/20:4(5Z,8Z,11Z,14Z)): Endoplasmic Reticulum Membrane <=> Mitochondrial membrane
PE(18:2(9Z,12Z)/20:4(8Z,11Z,14Z,17Z)): Mitochondrial Inner Membrane => Mitochondrial membrane
PE(18:2(9Z,12Z)/20:4(8Z,11Z,14Z,17Z)): Endoplasmic Reticulum Membrane => Mitochondrial membrane
PC(18:2(9Z,12Z)/20:4(8Z,11Z,14Z,17Z)): Endoplasmic Reticulum Membrane <=> Mitochondrial membrane
PE(18:2(9Z,12Z)/20:5(5Z,8Z,11Z,14Z,17Z)): Mitochondrial Inner Membrane => Mitochondrial membrane
PE(18:2(9Z,12Z)/20:5(5Z,8Z,11Z,14Z,17Z)): Endoplasmic Reticulum Membrane => Mitochondrial membrane
PC(18:2(9Z,12Z)/20:5(5Z,8Z,11Z,14Z,17Z)): Endoplasmic Reticulum Membrane <=> Mitochondrial membrane
PE(18:2(9Z,12Z)/22:0): Mitochondrial Inner Membrane => Mitochondrial membrane
PE(18:2(9Z,12Z)/22:0): Endoplasmic Reticulum Membrane => Mitochondrial membrane
PC(18:2(9Z,12Z)/22:0): Endoplasmic Reticulum Membrane <=> Mitochondrial membrane
PE(18:2(9Z,12Z)/22:1(13Z)): Mitochondrial Inner Membrane => Mitochondrial membrane
PE(18:2(9Z,12Z)/22:1(13Z)): Endoplasmic Reticulum Membrane => Mitochondrial membrane
PC(18:2(9Z,12Z)/22:1(13Z)): Endoplasmic Reticulum Membrane <=> Mitochondrial membrane
PE(18:2(9Z,12Z)/22:2(13Z,16Z)): Mitochondrial Inner Membrane => Mitochondrial membrane
PE(18:2(9Z,12Z)/22:2(13Z,16Z)): Endoplasmic Reticulum Membrane => Mitochondrial membrane
PC(18:2(9Z,12Z)/22:2(13Z,16Z)): Endoplasmic Reticulum Membrane <=> Mitochondrial membrane
PE(18:2(9Z,12Z)/22:4(7Z,10Z,13Z,16Z)): Mitochondrial Inner Membrane => Mitochondrial membrane
PE(18:2(9Z,12Z)/22:4(7Z,10Z,13Z,16Z)): Endoplasmic Reticulum Membrane => Mitochondrial membrane
PC(18:2(9Z,12Z)/22:4(7Z,10Z,13Z,16Z)): Endoplasmic Reticulum Membrane <=> Mitochondrial membrane
PE(18:2(9Z,12Z)/22:5(4Z,7Z,10Z,13Z,16Z)): Mitochondrial Inner Membrane => Mitochondrial membrane
PE(18:2(9Z,12Z)/22:5(4Z,7Z,10Z,13Z,16Z)): Endoplasmic Reticulum Membrane => Mitochondrial membrane
PC(18:2(9Z,12Z)/22:5(4Z,7Z,10Z,13Z,16Z)): Endoplasmic Reticulum Membrane <=> Mitochondrial membrane
PE(18:2(9Z,12Z)/22:5(7Z,10Z,13Z,16Z,19Z)): Mitochondrial Inner Membrane => Mitochondrial membrane
PE(18:2(9Z,12Z)/22:5(7Z,10Z,13Z,16Z,19Z)): Endoplasmic Reticulum Membrane => Mitochondrial membrane
PC(18:2(9Z,12Z)/22:5(7Z,10Z,13Z,16Z,19Z)): Endoplasmic Reticulum Membrane <=> Mitochondrial membrane
PE(18:2(9Z,12Z)/22:6(4Z,7Z,10Z,13Z,16Z,19Z)): Mitochondrial Inner Membrane => Mitochondrial membrane
PE(18:2(9Z,12Z)/22:6(4Z,7Z,10Z,13Z,16Z,19Z)): Endoplasmic Reticulum Membrane => Mitochondrial membrane
PC(18:2(9Z,12Z)/22:6(4Z,7Z,10Z,13Z,16Z,19Z)): Endoplasmic Reticulum Membrane <=> Mitochondrial membrane
PE(18:2(9Z,12Z)/24:0): Mitochondrial Inner Membrane => Mitochondrial membrane
PE(18:2(9Z,12Z)/24:0): Endoplasmic Reticulum Membrane => Mitochondrial membrane
PC(18:2(9Z,12Z)/24:0): Endoplasmic Reticulum Membrane <=> Mitochondrial membrane
PE(18:2(9Z,12Z)/24:1(15Z)): Mitochondrial Inner Membrane => Mitochondrial membrane
PE(18:2(9Z,12Z)/24:1(15Z)): Endoplasmic Reticulum Membrane => Mitochondrial membrane
PC(18:2(9Z,12Z)/24:1(15Z)): Endoplasmic Reticulum Membrane <=> Mitochondrial membrane
PE(18:3(6Z,9Z,12Z)/18:3(6Z,9Z,12Z)): Mitochondrial Inner Membrane => Mitochondrial membrane
PE(18:3(6Z,9Z,12Z)/18:3(6Z,9Z,12Z)): Endoplasmic Reticulum Membrane => Mitochondrial membrane
PC(18:3(6Z,9Z,12Z)/18:3(6Z,9Z,12Z)): Endoplasmic Reticulum Membrane <=> Mitochondrial membrane
PE(18:3(6Z,9Z,12Z)/18:3(9Z,12Z,15Z)): Mitochondrial Inner Membrane => Mitochondrial membrane
PE(18:3(6Z,9Z,12Z)/18:3(9Z,12Z,15Z)): Endoplasmic Reticulum Membrane => Mitochondrial membrane
PC(18:3(6Z,9Z,12Z)/18:3(9Z,12Z,15Z)): Endoplasmic Reticulum Membrane <=> Mitochondrial membrane
PE(18:3(6Z,9Z,12Z)/18:4(6Z,9Z,12Z,15Z)): Mitochondrial Inner Membrane => Mitochondrial membrane
PE(18:3(6Z,9Z,12Z)/18:4(6Z,9Z,12Z,15Z)): Endoplasmic Reticulum Membrane => Mitochondrial membrane
PC(18:3(6Z,9Z,12Z)/18:4(6Z,9Z,12Z,15Z)): Endoplasmic Reticulum Membrane <=> Mitochondrial membrane
PE(18:3(6Z,9Z,12Z)/20:0): Mitochondrial Inner Membrane => Mitochondrial membrane
PE(18:3(6Z,9Z,12Z)/20:0): Endoplasmic Reticulum Membrane => Mitochondrial membrane
PC(18:3(6Z,9Z,12Z)/20:0): Endoplasmic Reticulum Membrane <=> Mitochondrial membrane
PE(18:3(6Z,9Z,12Z)/20:1(11Z)): Mitochondrial Inner Membrane => Mitochondrial membrane
PE(18:3(6Z,9Z,12Z)/20:1(11Z)): Endoplasmic Reticulum Membrane => Mitochondrial membrane
PC(18:3(6Z,9Z,12Z)/20:1(11Z)): Endoplasmic Reticulum Membrane <=> Mitochondrial membrane
PE(18:3(6Z,9Z,12Z)/20:2(11Z,14Z)): Mitochondrial Inner Membrane => Mitochondrial membrane
PE(18:3(6Z,9Z,12Z)/20:2(11Z,14Z)): Endoplasmic Reticulum Membrane => Mitochondrial membrane
PC(18:3(6Z,9Z,12Z)/20:2(11Z,14Z)): Endoplasmic Reticulum Membrane <=> Mitochondrial membrane
PE(18:3(6Z,9Z,12Z)/20:3(5Z,8Z,11Z)): Mitochondrial Inner Membrane => Mitochondrial membrane
PE(18:3(6Z,9Z,12Z)/20:3(5Z,8Z,11Z)): Endoplasmic Reticulum Membrane => Mitochondrial membrane
PC(18:3(6Z,9Z,12Z)/20:3(5Z,8Z,11Z)): Endoplasmic Reticulum Membrane <=> Mitochondrial membrane
PE(18:3(6Z,9Z,12Z)/20:3(8Z,11Z,14Z)): Mitochondrial Inner Membrane => Mitochondrial membrane
PE(18:3(6Z,9Z,12Z)/20:3(8Z,11Z,14Z)): Endoplasmic Reticulum Membrane => Mitochondrial membrane
PC(18:3(6Z,9Z,12Z)/20:3(8Z,11Z,14Z)): Endoplasmic Reticulum Membrane <=> Mitochondrial membrane
PE(18:3(6Z,9Z,12Z)/20:4(5Z,8Z,11Z,14Z)): Mitochondrial Inner Membrane => Mitochondrial membrane
PE(18:3(6Z,9Z,12Z)/20:4(5Z,8Z,11Z,14Z)): Endoplasmic Reticulum Membrane => Mitochondrial membrane
PC(18:3(6Z,9Z,12Z)/20:4(5Z,8Z,11Z,14Z)): Endoplasmic Reticulum Membrane <=> Mitochondrial membrane
PE(18:3(6Z,9Z,12Z)/20:4(8Z,11Z,14Z,17Z)): Mitochondrial Inner Membrane => Mitochondrial membrane
PE(18:3(6Z,9Z,12Z)/20:4(8Z,11Z,14Z,17Z)): Endoplasmic Reticulum Membrane => Mitochondrial membrane
PC(18:3(6Z,9Z,12Z)/20:4(8Z,11Z,14Z,17Z)): Endoplasmic Reticulum Membrane <=> Mitochondrial membrane
PE(18:3(6Z,9Z,12Z)/20:5(5Z,8Z,11Z,14Z,17Z)): Mitochondrial Inner Membrane => Mitochondrial membrane
PE(18:3(6Z,9Z,12Z)/20:5(5Z,8Z,11Z,14Z,17Z)): Endoplasmic Reticulum Membrane => Mitochondrial membrane
PC(18:3(6Z,9Z,12Z)/20:5(5Z,8Z,11Z,14Z,17Z)): Endoplasmic Reticulum Membrane <=> Mitochondrial membrane
PE(18:3(6Z,9Z,12Z)/22:0): Mitochondrial Inner Membrane => Mitochondrial membrane
PE(18:3(6Z,9Z,12Z)/22:0): Endoplasmic Reticulum Membrane => Mitochondrial membrane
PC(18:3(6Z,9Z,12Z)/22:0): Endoplasmic Reticulum Membrane <=> Mitochondrial membrane
PE(18:3(6Z,9Z,12Z)/22:1(13Z)): Mitochondrial Inner Membrane => Mitochondrial membrane
PE(18:3(6Z,9Z,12Z)/22:1(13Z)): Endoplasmic Reticulum Membrane => Mitochondrial membrane
PC(18:3(6Z,9Z,12Z)/22:1(13Z)): Endoplasmic Reticulum Membrane <=> Mitochondrial membrane
PE(18:3(6Z,9Z,12Z)/22:2(13Z,16Z)): Mitochondrial Inner Membrane => Mitochondrial membrane
PE(18:3(6Z,9Z,12Z)/22:2(13Z,16Z)): Endoplasmic Reticulum Membrane => Mitochondrial membrane
PC(18:3(6Z,9Z,12Z)/22:2(13Z,16Z)): Endoplasmic Reticulum Membrane <=> Mitochondrial membrane
PE(18:3(6Z,9Z,12Z)/22:4(7Z,10Z,13Z,16Z)): Mitochondrial Inner Membrane => Mitochondrial membrane
PE(18:3(6Z,9Z,12Z)/22:4(7Z,10Z,13Z,16Z)): Endoplasmic Reticulum Membrane => Mitochondrial membrane
PC(18:3(6Z,9Z,12Z)/22:4(7Z,10Z,13Z,16Z)): Endoplasmic Reticulum Membrane <=> Mitochondrial membrane
PE(18:3(6Z,9Z,12Z)/22:5(4Z,7Z,10Z,13Z,16Z)): Mitochondrial Inner Membrane => Mitochondrial membrane
PE(18:3(6Z,9Z,12Z)/22:5(4Z,7Z,10Z,13Z,16Z)): Endoplasmic Reticulum Membrane => Mitochondrial membrane
PC(18:3(6Z,9Z,12Z)/22:5(4Z,7Z,10Z,13Z,16Z)): Endoplasmic Reticulum Membrane <=> Mitochondrial membrane
PE(18:3(6Z,9Z,12Z)/22:5(7Z,10Z,13Z,16Z,19Z)): Mitochondrial Inner Membrane => Mitochondrial membrane